spz (ZFIN:ZDB-GENE-070117-2381)
Organism: Danio rerio
Type: Gene Ontology causal activity model

Annotated activities:
- ZDB-GENE-070117-2381 acts causally upstream of or within ventricular system development [PMID 9007242]
- ZDB-GENE-070117-2381 acts causally upstream of or within central nervous system maturation [PMID 9007242]